Organism: Homo sapiens

Regulation collected from pathway and interaction resources:
CDK2 (Cyclin-dependent kinase 2) activates [this gene product] [PhosphoSite, REACH, SIGNOR, Sparser, dbPTM, iPTMnet; PMID 21596315, 32512887, 33643814, 34177595]
ANAPC1+ANAPC10+ANAPC11+ANAPC13+ANAPC2+ANAPC4+ANAPC5+ANAPC7+CDC16+CDC23+CDC26+CDC27 complex inhibits [this gene product] [SIGNOR; PMID 21596315]
CCNA2+CDK2 complex activates [this gene product] [SIGNOR; PMID 21596315]
CCNE2+CDK2 complex activates [this gene product] [SIGNOR; PMID 21596315]
AR (Androgen receptor) regulates transcription of [this gene product] [HTRIdb; PMID 20610535]
E2F1 (Transcription factor E2F1) induces transcription of [this gene product] [SIGNOR; PMID 21596315]
E2F4 (Transcription factor E2F4) regulates transcription of [this gene product] [HTRIdb; PMID 17531812]
FOXP3 (Forkhead box protein P3) regulates transcription of [this gene product] [HTRIdb; PMID 20554955]
HIF1A (Hypoxia-inducible factor 1-alpha) regulates transcription of [this gene product] [HTRIdb; PMID 19828020]
Phosphorylation at Ser628 by CDK2 [PhosphoSite, REACH, SIGNOR, Sparser, dbPTM; PMID 21596315, 32512887, 34177595]; CCNE2 [SIGNOR; PMID 21596315]; CCNA2 [SIGNOR; PMID 21596315]

Intercellular roles and location: intracellular

Target: USP37
Identifier: Q86T82
Protein name: Ubiquitin carboxyl-terminal hydrolase 37